Regulon: IME1 regulon (part 3 of 4)
Species: Saccharomyces cerevisiae S288c
Database: YEASTRACT+
Systematic name: YJR094C
Product: transcription factor IME1
Targets: 5264 genes: 14 with DNA binding evidence, 5263 with expression evidence, 13 with both
Sign: positive means that the factor raises the gene's expression

ATG19, IRA2, THP1, RIB2, INP54, CRT10, MAM3, GPD2, THI20, PSH1, DDR2, RPS15, RPP2A, OPI10, MDM38, TSR4, RCL1, PHO80, RRP6, DNL4, SGT2, SLG1, ROD1, SFM1, DDL1,
STI1, CIN5, DFG16, HMS1, AKR2, CYC2, WHI2, IRC23, VHS3, NOB1, SGT1, ASE1, RPL3, VPS5, TCB1, ECM3, CMR2, RKI1, RPS7A, NUP1, INP53, RIO1, GCY1, CAT5, IAH1,
RGA1, ADE2, EFT1, SPP2, RPB2, PDR5, NFI1, MTR10, PNS1, SEY1, RPS28A, GLN4, DCS2, SER1, GSP2, YOR186W, THI72, PEX27, GEP3, RET1, PTP2, NPT1, RPB10, AIM41, RUD3,
STE13, DSC3, RPB8, HER1, MCP1, WTM2, WTM1, MGE1, RPL33B, DGA1, ENV9, NAT5, TRE2, GCD1, VPH1, YTM1, TPO4, CAF20, FSH3, RDL1, YOR289W, YPK9, RPS10A, RRS1, MBF1,
BUD7, RPL20B, PDR10, SCD5, VMA4, RPA190, TYE7, SOG2, GDS1, CIR2, VTS1, PRT1, PIP2, SCP1, RPS12, ALD4, YOR387C, YOR389W, FEX1, HSP33, ERR1, PAU21, ERR2, HSP32, YPL278C,
YPL277C, MDL2, YPL264C, FUM1, APM1, RPL36B, GYP5, YPL247C, YAR1, ENV7, VMA11, FAS2, USV1, CET1, GRE1, FMP40, FLC1, RPL1A, BMS1, TPK2, AFT2, RPL7B, OXR1, APL5, RSA1,
PRM3, UIP4, TCO89, PPQ1, TRE1, DAP1, REV3, ATG29, SET6, TGS1, YPL150W, RPL33A, MKK2, SPP1, GIP3, RDS2, COX11, RPL5, NAN1, RNY1, MRP51, IDI1, SSE1, MSD1, ELP4,
ATG21, PNG1, NOG1, SSU1, GLR1, RPS6A, YPL088W, YDC1, ELP3, RPS9A, YPL080C, RPL21B, GPI2, GCR1, CWC27, ALD6, DIG1, CAM1, NOP4, SSN3, EGD1, PMA2, TRM44, MRPS16, RQC2,
NCR1, LSP1, ULA1, YPR003C, HAL1, HAA1, RPA135, YPR015C, AGC1, ATH1, YOP1, CSR2, VMA13, ERV2, IRC16, RPL43A, THP3, ATG11, HOS1, OPY2, TEF1, GRS2, YPR084W, SUA7, YPR089W,
NVJ2, TMH18, YPR099C, MRPL51, RPL11A, MRD1, RGC1, MRI1, THI22, YPR127W, NAT3, RPS23B, SPN1, MSS18, RRP9, PIN3, NCA2, CUR1, GPH1, RHO1, NUT2, JIP5, YPR172W, HDA3, AOS1,
GDB1, AQY1, SGE1, COX1, GDH3, BDH2, BDH1, ECM1, CNE1, GPB2, PEX22, FLC2, AIM2, GCV3, CYC3, CDC19, RBG1, FRT2, SAW1, MAK16, ATS1, FUN30, PSK1, SWC3, SPO7,
FUN14, SSA1, EFB1, VPS8, PAU7, UIP3, FLO1, SRO77, ECM21, ROX3, RPL32, RPL23A, NUP170, ILS1, SSA3, RPS8A, UBP13, TOD6, SAS3, MOH1, RRT1, EDE1, FUI1, YBL029C-A, RPL19B,
PEP1, ECM15, RER2, GPI18, RCR1, UGA2, YBR013C, GRX7, KAP104, FUR4, SCO2, OLA1, ETR1, YBR027C, RKM3, RPL4A, YBR032W, QDR3, TCM62, RPS11B, REG2, RFS1, YBR053C, YRO2, MRX18,
AKL1, NRG2, BAP2, HSP26, PFF1, UBC4, RPL19A, IST2, IML2, MPM1, BNA3, TIM54, TDH1, MTR4, SDH9, GYP6, MHP1, VPS53, ECM19, NFT1, YAR009C, YBR219C, COQ21, YCL019W, TYC1,
YCL012C, YCR024C-B, YDR034C-D, YBL005W-B, YDR098C-B, CSH1, YDR316W-B, YDR316W-A, YDR365W-B, YER160C, YER053C-A, YER138C, YER137C-A, YGR161C-D, YFL041W-A, MIN10, YGR027W-B, YGL188C-A, YGR038C-B, YGR027W-A, RUF5-2, YHL009W-B, SNR11, YHR007C-A, YIR021W-A,
YIL046W-A, YIR018C-A, YJR027W, YJL113W, YLR157C-B, YLR035C-A, YLR256W-A, YLR264C-A, DPA10, YML045W, YML039W, YMR045C, GIP2, YMR175W-A, MIN3, CMC4, YMR247W-A, SNR18, YOL103W-B, YOR032W-A, YOR142W-B, YOR142W-A, YOR343W-B, YPL257W-B, YPR158C-D,
YPL060C-A, YPR137C-B, YAL037C-A, YBL071C-B, MNC1, 15S_RRNa, 21S_RRNa, SNR24, SNR39, SNR44, SNR59, SUP19, SUS1, YBR012W-B, YDR210C-D, YDR210W-B, YDR261C-D, YDR261W-B, YGR161W-B, YHR214C-B, YJR029W, YLR410W-B, YNL054W-B, YOR192C-B, YOR192C-C,
YPR158W-B, YNCO0029C, YNCL0044W, YNCE0025C, SCR1, MIN6, YBL100W-B, COX26, MEO1, MIN7, YCL048W-A, YGL194C-A, YIL105W-A, DPC7, YLR146W-A, YPR145C-A, YPR170W-B, RUF5-1, RDN18-1, YHR054C-B, YHR052C-B

RNA-seq analysis - TF Over-expression vs WT (indirect evidence; PMID 36930734). Strain S288c. Condition: 12 hours: RNA-seq was performed under sporulation (meiotic induction) conditions. Overnight YPD cultures were diluted to OD600 of 0.1 in YPA (1% yeast extract, 2% peptone, 1% potassium acetate) and grown 16-18 h at 30°C. Cells were then resuspended at OD600 of 0.5 in 1% potassium acetate (Spo medium) supplemented with uracil, histidine, and leucine, and incubated at 26°C. RNA-seq samples were collected at 12 hours post-transfer to Spo medium. Genes positively regulated (1667):
NHP6B, YBR090C, TIM12, YBR096W, YMC2, IML3, AIM3, CYC8, LYS2, MUD1, SHE3, CKS1, MEC1, YBR138C, YSW1, APD1, SPP381, SLI15, IFA38, CDC28, POP7, SEC66, SWD3, DTR1, SMP1,
YBR184W, MBA1, PCH2, GDT1, MSI1, YBR197C, MCM7, FTH1, YBR209W, PDB1, PCS60, SWC5, PBP2, DAD3, YBR242W, ALG7, ISW1, SPO23, DUT1, SRB6, RIB5, POP4, MRPL37, CHK1, RIF1,
DPB3, DUG2, MRPL27, YBR284W, CTP1, SUL1, PCA1, MAL32, PAU24, COS2, VBA3, CHA1, VAC17, MRC1, PRD1, KAR4, SPS22, MGR1, PDI1, FUS1, HBN1, FRM2, AGP1, KCC4, YCL021W-A,
LEU2, STP22, LDB16, YCL001W-A, YCL001W-B, CDC10, MRPL32, CIT2, SAT4, ADY2, CTO1, MAK32, HTL1, SLM5, RHB1, FEN2, RIM1, ELO2, MATALPHA1, YCR043C, RRT12, TAH1, TVS1, BUD31, HCM1,
YCR085W, CSM1, CDC39, CDC50, ADH7, RDS1, COS7, MPH2, HXT15, AAD4, YDL241W, ADY3, GUD1, MFG1, OST4, PTP1, GCS1, SHS1, WHI4, DTD1, YDL211C, UGA4, YDL199C, GGC1, SNF3,
NUS1, YDL186W, PCL9, YDL177C, AIR2, DLD1, CMR1, CLB3, MSH5, RPC53, RPN5, RGT2, PCL2, HNT1, CYK3, IWR1, YDL114W, YDL109C, PHO2, QRI1, RPN6, PMT5, LUC7, YDL085C-A, BRE1,
BDF2, UBC9, RAD59, MCH1, SLC1, STP4, NPC2, PRP11, BSC1, PUS9, SLM3, MPS1, ERP3, CDC7, YDL012C, APC11, RPT2, MCD1, YRB1, PSF1, DAD1, EHD3, KRS1, YDR042C, BAP3,
HEM12, DBF4, RRG1, SHU2, ILT1, UBC13, MSH6, BMH2, TVP15, ARX1, YDR102C, STE5, PDS1, APC4, DPB4, FIN1, MRX16, MTQ2, PEX7, MKC7, SWI5, STB3, SDH4, NVJ3, SCC2,
PLP1, UPS3, HST4, SPC19, UME6, MSS4, YDR209C, SPR28, MFB1, YDR222W, HTB1, HTA1, AMD2, MNN10, BTT1, RKM4, SWM1, AKR1, MSW1, CCC2, DON1, YDR274C, RNH202, PHM6, ZIP1,
ATP5, PMT7, GIC2, RAD34, HIM1, YFT2, YSP2, YDR344C, PAL1, YPS7, YPQ2, TRR1, TRP4, SPC110, EAF1, TFC6, ESC2, SEM1, CTS2, PHO92, BCS1, ARO10, MUS81, IAT4, URH1,
DIT2, DIT1, RPB7, RPN9, NPL3, THI74, LRS4, APT2, YDR444W, ECM11, GUK1, TOM1, SDC1, YDR476C, SNM1, DIG2, PHO8, PAC11, SLD5, IZH1, MZM1, LCD1, PLM2, LPP1, GMC1,
GIN4, GNP1, SLF1, GRH1, FPR2, SPS2, SPS1, HLR1, CAB1, KRE28, FIT1, PAD1, YEL075C, RMD6, DLD3, HXT13, YEL068C, YEL067C, SIT1, AVT2, CAN1, CIN8, SDD1, GLY1, IES6,
UTR2, RAD23, MCM3, SNU13, RIP1, YEL023C, URA3, EAF5, PMP2, GTT3, NPP2, YEA6, GIM4, IRC22, PMI40, FMP52, NTF2, YER010C, BIM1, SPC25, PRO3, ZRG8, SAH1, MEI4, RSM18,
JHD1, FCY2, CEM1, GPP2, VHR2, MOT2, ARG56, RNR1, TDA2, SER3, LDM1, AIM10, SBH1, AIM11, RAD51, RTT105, MAM1, SWI4, LSM4, BOI2, SPR6, YCK3, DSE1, LCP5, COM2,
EMP65, DDI1, FTR1, LSM5, SCC4, SPT15, YER152C, OXA1, MYG1, GCG1, ADK2, BRR2, TMT1, PDA1, DMC1, FAU1, TOG1, YER186C, YER187W, YER188W, YER189W, YRF1-2, YFL067W, YFL066C, YFL065C,
YFL064C, COS4, SNO3, ZNF1, ALR2, FMP32, SEC53, OTU1, FET5, YFL040W, TUB2, RPO41, CAK1, GNA1, YFL012W, HXT10, SMC1, MSH4, SAD1, FAR7, DCV1, YFR012W-A, IGD1, YFR018C, ATG18,
PES4, HIS2, ULI1, ECO1, CDC14, RRT5, CDC26, ERJ5, KEG1, IRC6, CNN1, RPN12, IRC7, YFR057W, COS12, YGL262W, YPS5, YGL258W-A, VEL1, HXK2, HFM1, RMR1, ZIP2, DOC1, CSE1,
HAP2, YGL230C, SAP4, SHE10, OST5, MTC3, MDM34, KIP3, SKI8, YPT32, POX1, ARO8, MCM6, EMP24, YGL193C, IME4, MND1, ATG1, TOS3, YGL176C, SAE2, BUD13, SPO74, RAD54, SUT1,
AIM14, YGL159W, RCK1, CDC43, LYS5, YGL138C, RSM23, SOH1, NAB2, CDC20, MLC1, ARC1, VPS73, YGK1, SRM1, SPC105, NBP35, YGL088W, GUP1, YGL081W, MPC1, HNM1, MPS2, MNP1, ALG2,
PYC1, DUO1, RAD6, GEP7, TYW3, RPT6, YGL039W, YGL034C, HOP2, PGD1, BIL2, PDR1, ERG4, SCL1, PMA1, PEX31, NMA2, MCY1, SNU71, MSB2, EAT1, YGR016W, YGR017W, IMO32, YGR035C,
CAX4, ACB1, ORM1, BUD9, UFD1, YGR050C, MUP1, RSC1, PEF1, SPR3, VHT1, YGR067C, TOM20, PRP31, DBF2, ESP1, TEL2, PCP1, CLB1, CLB6, DAM1, PPT1, ASN2, YGR127W, FHN1,
PRE9, TPO2, CBF2, RSR1, MTR3, OKP1, TYS1, SNG1, YCH1, RSM27, TOS2, AZR1, AMA1, SMI1, YHB1, MIC26, KEL2, LSC2, MGA1, SAY1, MES1, YGR266W, YGR273C, SCW4, MAL12,
YRF1-3, YHL050C, YHL049C, COS8, ECM34, YHL042W, YHL037C, MUP3, SBP1, GOS1, ECM29, OCA5, YHL026C, RIM4, SPO11, DUR3, YHL012W, SPO13, YSC83, YHI9, YHR033W, NEL1, RRF1, YHR054C, RPP1,
PAN5, SSF1, PTC7, SAE3, YNG2, HXT4, AHT1, TRA1, GEP4, BIG1, KIC1, ERP5, COX23, EPT1, NDT80, YHR125W, ANS1, YHS7, FUR1, ARP1, YHR131C, ARO9, DSE2, RPC10, CRP1,
SKG6, SPO12, SPO16, LIN1, REC104, YAP1801, MPC2, CDC23, MTG2, ATG7, SPC97, YHR173C, ROF1, SSP1, PFS1, KOG1, GPI16, PTH1, RPN10, SMN1, YHR213W, IMD2, YHR218W, YIL177C, PAU14,
SUC2, BNR1, AIM20, MCM10, ATG32, PAN6, NDC80, TPM2, VHS2, CSM2, RRT14, QDR2, POR2, YIL102C, SGA1, YIL089W, SPO22, HOP1, NEO1, PIG2, APQ12, TED1, ULP2, SSM4, EMC5,
IRR1, HIS6, PDR11, TIR3, NAS2, SGN1, IST3, PRI1, MSL1, DSN1, GAT4, FLO11, MND2, DAL1, DAL4, DCG1, MGA2, YIR042C, YJL225C, HXT9, YJL218W, IMA5, HXT8, YJL213W, NUC1,
PRP21, CDC6, SWE1, RBH1, ATG27, SWI3, KRE9, RFA3, TOH1, ASG7, PIR5, CIS3, FAR1, INO1, DAS1, MRS3, ALB1, RPE1, YJL118W, GZF3, IME2, GSM1, MEF2, CHS6, PHS1,
MPS3, CCT3, MAD3, COX16, OST1, AVT1, MRX12, SAG1, POL31, SUI2, CAL4, ESS1, REC107, LSM8, RBH2, HUL4, POL32, CYC1, BFA1, KCH1, YJR056C, CDC8, CBF1, CCT5, LIA1,
MIR1, YJR084W, STE18, GRR1, IME1, YJR098C, YUH1, ECM27, LIH1, ABM1, NNF1, ILM1, ATP2, IPA1, PMT4, BAT2, DAN1, DAL5, YJR154W, HXT16, MPH3, COS5, COS9, TRP3, MNN4,
HYM1, SPE1, LOT5, STE3, MCD4, RCN1, SRP102, SDH1, RPT1, OCT1, RMA1, SHE2, PGM1, YPK1, DGR2, PRR1, RAD27, SLD2, GFA1, HSL1, CWP1, BUD2, MIF2, SRX1, MDH1,
HOT13, DHR2, LHS1, OSI1, YKL070W, SFK1, CSE4, ELM1, ANR2, PRI2, PHD1, SPC42, AIM26, IXR1, MAE1, PAN3, CDC16, RAM2, MFI2, ATP7, PUT3, CCE1, VPS1, ECM9, YKR005C,
MRPL13, FOX2, TOF2, PRY2, YKR015C, IRS4, NTR2, SPO14, SPC34, YKR041W, UTH1, YKR045C, DYN1, RHO4, DAD2, HBS1, OMA1, PXL1, SRL3, MLP1, YLL067C, YLL066C, AYT1, HSU1, YCT1,
YLL054C, YLL053C, AQY2, FRE6, RNP1, GPI13, RRT7, COX19, YEH1, ORC3, RTT109, DNM1, SSK1, PAM18, YLR012C, GAT3, MEU1, YEH2, IRC25, IZH3, UBR2, YLR036C, PAU23, STU2, MLO50,
EMA19, FCF2, REX2, FRS1, GAL2, SRL2, RAX2, ARP6, SMC4, GAA1, ALT1, SUL2, GIS3, IOC2, KIN2, APC9, CDC45, CCW12, YLR111W, YLR112W, HOG1, AVL9, CFT2, CLF1, SRN2,
YLR122C, YLR126C, APC2, USB1, SLX4, RKM5, RRN5, PUT1, RMP1, SPE4, PCD1, ACS2, RNH203, YLR156W, YLR159W, YLR161W, UPS2, RFX1, SWI6, TOS4, MDL1, MMR1, PEX13, HCR1, HMX1,
HRD3, PNP1, CLB4, TUB4, CRR1, CDC123, ADY4, CDC42, EST1, TOP3, YLR236C, YEF3, RED1, NEJ1, PIG1, MCM5, RSO55, PUT7, MEC3, GUF1, SEC72, ATP14, YLR296W, YHC1, CDA1,
CDA2, CDC25, SPH1, CDC3, NKP2, TAD3, EST2, MMS22, REC102, JIP3, MID2, SPO77, FKS1, GAS2, DCR2, ELO3, VID22, SEC61, CTF3, SMC6, VAC14, ATP10, CST9, BDF1, SEI1,
YLR415C, SPP382, DIF1, CAR2, MRPL4, GMC2, HMG2, NBP1, GAB1, YLR462W, YLR464W, YRF1-5, YML133C, COS3, ERG13, PGA3, TUB3, YML122C, NDI1, BUL2, ZDS2, CAC2, CUE4, ARG81, TAF13,
PRE8, RPM2, TUB1, BET5, SMA2, ORC1, TEM1, PIF1, OGG1, NTE1, SML1, IMD4, YML053C, SUR7, AIM32, PRM6, RRN11, VPS71, CGI121, RAD52, NDC1, RCF1, UNG1, UBX2, CDC5,
AIM34, MVP1, CLU1, SEC59, BUD22, SPO20, PEX9, UBC7, RSF1, HOF1, RCH1, MIH1, ARG80, CSM3, FAR3, FET3, RIM9, KAR5, SOV1, UBX4, IRC21, PDS5, VPS20, CTF18, YMR082C,
CTF13, MUB1, SRT1, MED11, MGR3, SPC24, YMR122C, PKR1, STO1, DLT1, SAS2, DPI35, REC114, ERG29, FDO1, NDE1, LDO45, LDO16, SWP1, RIM13, MME1, MMT1, FPY1, SPT21, YMR187C,
SGS1, ICY1, CIK1, CLN1, INP1, HFA1, SCJ1, GAS3, MRE11, FUS2, RNH1, TAF9, YHM2, ADG3, FAA4, YMR265C, RSN1, RCE1, DSK2, FCP1, GPI12, RIT1, NGL2, GOT1, LCB1,
DYN3, SCW10, FKS3, GAS1, ADH6, COS1, SNO2, AAD14, EGT2, VNX1, ABH1, HXT14, ATP11, DAL82, RFA2, STB1, YPT11, TOS6, CLA4, MRX6, RFC3, PCL1, WSC2, CAF120, BOR1,
ALP1, BSC4, PIK1, YIF1, POL2, ATX1, VPS75, ZWF1, YNL234W, BNI4, CNM67, SSU72, RAP1, MRX7, MER1, RTT106, SPS18, WHI3, SLZ1, KAR1, SWT21, PBR1, APC1, SKO1, CUZ1,
YCK2, GIM3, INN1, PGA2, LSM7, YNL143C, AAH1, TEP1, SPC98, MRP35, TOM70, DMA2, DBP2, YNL108C, INP52, POL1, AVT4, YNL095C, YNL092W, RHO2, TCB2, SAL1, PMS1, EOS1, RNH201,
SUN4, YNL058C, COX5A, YIP3, IDH1, YNL034W, YNL033W, HHT2, HHF2, KTR5, CRZ1, SAM50, EFM6, HDA1, YNL019C, YNL018C, SPO1, YNL011C, PET8, DOM34, CIT1, NRM1, PHO91, YNR014W, SMM1,
ARE2, MPP6, SEC12, PPG1, MVD1, YNR048W, BIO5, BIO3, YNR061C, DSE4, YNR077C, AAD15, YOL160W, ENB1, HXT11, HPF1, ZPS1, DCP1, PFK27, MED7, GAS4, YOL131W, YGK3, TRM13, MCH4,
YOL118C, PTH4, SKM1, ZEO1, INO4, WSC3, NDJ1, ITR2, TPT1, IZH4, PKH2, RFC4, TRM10, SPO21, MSH2, REX4, ATP19, MDM20, HST1, RTG1, ARG1, YOL057W, AIM39, GSH2, RRT8,
LDS2, PRE6, YOL036W, SMC5, MSE1, SIL1, GAS5, YOL029C, YAP7, YOL024W, TOS7, ESC8, YOL014W, HTZ1, CSI2, RPB11, PFA4, YSP3, YOR008C-A, TIR4, TIR2, AUS1, YOR012W, HST3, BUB3,
EXO1, SHE4, CKB2, RSB1, LPL1, CKA2, CYT1, NRT1, SGO1, CDC21, RTS2, BUD21, ATX2, WHI5, LPX1, OST3, YVC1, CRC1, OST2, LEU9, TRS33, RPT5, RTC5, PFY1, ORT1,
LSC1, MRPL23, PUP1, GET4, YRM1, HEM15, MPC54, SYC1, DCI1, SPR1, SLK19, BFR1, HIS3, DED1, STE4, SPR2, MCT1, ODC2, ISU2, ABP140, SSP2, SRL1, APC5, TUM1, OSW1,
RPN8, DSE3, RBL2, FSF1, HEM4, RFM1, HUA2, RDL2, MPD1, SNF2, TIM18, MUM3, RAX1, BIL1, RRG7, NOP58, DGK1, SPS4, YOR314W, SFG1, LDB19, MIP1, ALA1, TEA1, YOR338W,
UBC11, YOR342C, YOR343C, PUT4, MNE1, MEK1, MSC6, PRE10, YOR365C, RAD17, NDD1, NUD1, FRE3, FIT2, FIT3, FRE5, YOR385W, FDH1, YRF1-7, SAM3, SAM4, KAR9, ACM1, DIP5, BBP1,
VIK1, HUT1, CIN2, RVB2, ALG5, MMT2, CBP3, IPL1, RKM1, HRR25, YIG1, CSM4, ETL1, DDC1, NAB3, GUP2, MF(ALPHA)1, MRN1, RTT10, CBC2, MRX4, MLH3, SVS1, BEM4, CDC60,
AIM44, PRM4, KIP2, RAD53, RRD2, PPT2, PXA1, POC4, ODC1, SPO19, HHO1, SPC29, TFB2, MEI5, VPS30, DBP1, YPL113C, CAR1, INA17, MOT1, YPL077C, YPL071C, BTS1, YPL068C, RGL1,
GRX5, PDR12, SUR1, LGE1, ARL3, MNN9, ISM1, MET31, YFS1, SRL4, SVL3, ERG10, SMA1, SKS1, RMI1, ECM23, SWI1, HST2, CIP1, TAF3, RET3, TFC8, CIT3, PDH1, AIM45,
ICL2, REC8, SUT2, MRX21, CMR3, YPR014C, RLF2, MCM4, ATP20, YPR027C, APL4, HTS1, ARP7, GLN1, PUF2, MCM16, NHP6A, YPR053C, SMK1, YMC1, ARO7, YPR064W, ROX1, YPR071W, NOT5,
LTP1, YPR078C, PRE2, RPN7, DBF20, ALE2, RRG8, CLB2, CLB5, AXL1, YLH47, ANT1, SCD6, TOM5, CTF4, LOA1, TAZ1, KAR3, SUE1, TPO3, TDA6, MMS1, MRP2, CSA1, DPB2,
BET2, PRP4, DPM1, YPR195C, ARR3, YPR202W, YPR203W, HED1, HRA1, SNR161, CLN3, YAL037W, MTW1, POP5, GIP4, LTE1, PMT2, LDS1, DEP1, ERP2, ERP1, SWD1, RFA1, SEN34, KIN3,
CDC15, MST28, YAR064W, YBL111C, MIX23, RTG3, SFT2, BNA4, MRX3, SCS22, AVT5, BOI1, CDC27, ALG3, YBL081W, ATG8, KIP1, IAI11, PTC3, PSY4, POL12, STU1, HEK2, SHE1, PET9,
MCM2, HAP3, RFT1, FUS3, ACH1, RRN6, FMT1, SCT1, LAA2, ALK2, HTA2, HTB2, DSF2, HHF1, HHT1, GAL10, GAL1, CHS3, YPK3, CHS2, FIG1, CST26, GIP1, ZTA1, FMP23,
MUM2, TSC3, YBR062C, TIP1, ALG14, RDH54, ECM8, MIS1, AAC3, YBR085C-A, RFC5, POL30, SRS2, GWT1, DPB11, SIP4, ARG3, ALY2, TAX4, SCP160, PRY1, PRY3, ICS3, NET1, APQ13,
SMC3, JEM1, PSF2, IKS1, YJL052C-A, YJL043W, LOH1, IRC18, SNX4, KAR2, YBR196C-A, YBR200W-A, MHF2, PCC1, RDN25-2, YDR170W-A, YDR182W-A, YDR210W-A, YDR246W-A, YDR524C-B, YEL076C, YEL076C-A, YER175W-A, YGL006W-A, YGL041C-B,
TLC1, RDN58-2, YIL082W-A, LSO1, YLR157C-C, RDN37-2, YLR154C-H, YLR154C-G, RRT15, YMR001C-A, YML100W-A, SNR10, AMK1, YOL164W-A, MIP6, ITS1-1, YOR376W-A, YRF1-8, YPL152W-A, SPO24, YAR035C-A, YBR196C-B, SNR30, SNR34, SNR40,
SNR47, SNR50, SNR57, SNR61, SNR77, SNR8, YGR161W-C, YHR214C-C, YHR214C-D, YHR214C-E, YNCB0017C, YNCG0030C, YNCP0018C, YNCP0011C, YNCG0033W, YNCI0003C, YNCF0004C, YNCH0016C, NAG1, YBL100W-C, YDR524W-C, YLR157W-D, PLS1, ICR1, PWR1,
RUF20, RUF21, RUF22, WIP1, RDN5-1, RDT1, YDL007C-A, YEL009C-A, YER145C-A, DPC13, DPM2, RDN5-2, RDN5-3, RDN25-1, YKL104W-A, YMR008C-A, YJR107C-A

RNA-seq analysis - TF Over-expression vs WT (indirect evidence; PMID 36930734). Strain S288c. Condition: 8 hours: RNA-seq was performed under sporulation (meiotic induction) conditions. Overnight YPD cultures were diluted to OD600 of 0.1 in YPA (1% yeast extract, 2% peptone, 1% potassium acetate) and grown 16-18 h at 30°C. Cells were then resuspended at OD600 of 0.5 in 1% potassium acetate (Spo medium) supplemented with uracil, histidine, and leucine, and incubated at 26°C. RNA-seq samples were collected at 8 hours post-transfer to Spo medium. Genes positively regulated (1418):
TIM12, YBR096W, YMC2, CYC8, LYS2, MUD1, GRS1, SHE3, CKS1, MEC1, SUP45, APD1, RPB5, SLI15, IFA38, CDC28, TOS1, TYR1, SEC66, SWD3, DTR1, SMP1, YBR184W, MBA1, PCH2,
GDT1, MSI1, YBR197C, MCM7, FTH1, PDB1, PBP2, AAG1, ERT1, ALG7, ISW1, HIS7, ARO4, SPO23, DUT1, RIB5, POP4, DPB3, DUG2, MRPL27, YBR284W, CTP1, SUL1, PCA1, MAL32,
COS2, CHA1, VAC17, MRC1, PRD1, POF1, EMC1, HIS4, FUS1, HBN1, AGP1, KCC4, LEU2, ILV6, YCL001W-A, YCL001W-B, CDC10, MRPL32, SAT4, ADY2, CTO1, MAK32, SLM5, RHB1, FEN2,
ELO2, YCR043C, THR4, BUD31, HCM1, CSM1, CDC50, ADH7, RDS1, COS7, HXT15, YDL241W, GUD1, PHO13, PTP1, SSB1, GCS1, SHS1, WHI4, DTD1, TIM22, YDL211C, UGA4, GGC1, NUS1,
ARF1, YDL186W, DLD2, YDL177C, CMR1, CLB3, MSH5, RPC53, CCT4, RGT2, PCL2, CYK3, QRI1, DUN1, PMT1, PMT5, LUC7, BDF2, IDP1, UBC9, SYO1, MCH1, SLC1, LHP1, STP4,
SIT4, PRP11, PRM7, BSC1, PUS9, ERP3, CDC7, NOP1, YDL012C, APC11, MCD1, YRB1, RAD57, PSF1, DAD1, FAL1, SES1, LYS14, ARO3, EHD3, KRS1, HEM12, DBF4, MAK21, PPH3,
SSS1, ILT1, RLI1, MSH6, ARX1, PDS1, APC4, ECM18, FIN1, MRX16, MKC7, SWI5, HOM2, SUP35, NVJ3, SCC2, UPS3, SLY1, HST4, UME6, YDR209C, YDR222W, HTB1, HTA1, PRP42,
MRPL7, AMD2, MNN10, BTT1, RKM4, SWM1, AKR1, PEX10, HEL2, MSW1, CCC2, YDR274C, RNH202, PHM6, ZIP1, ATP5, BFR2, PMT7, GIC2, ASP1, FCF1, HXT7, HXT6, YDR344C, PAL1,
YPS7, YPQ2, TRR1, TRP4, ESC2, PHO92, BCS1, ARO10, MUS81, IAT4, HPT1, URH1, RPB7, ADE8, NPL3, THI74, APT2, ECM11, UTP6, GUK1, RMT2, SDC1, SNM1, DIG2, PHO8,
PAC11, SLD5, IZH1, PUF6, PLM2, LPP1, GMC1, GIN4, GNP1, SPS2, HLR1, CAB1, KRE28, FIT1, PAD1, YEL075C, RMD6, DLD3, HXT13, YEL068C, YEL067C, SIT1, AVT2, CAN1, CIN8,
GLY1, UTR2, MCM3, SNU13, RIP1, URA3, EAF5, PMP2, GTT3, NPP2, IRC22, MNN1, PMI40, TMA20, NTF2, YER010C, BIM1, PRO3, GCD11, SAH1, MEI4, RSM18, HOM3, HIS1, FCY2,
FCY22, CEM1, GPP2, VHR2, ARG56, RNR1, SER3, ILV1, AIM10, SBH1, TRP2, MET6, RAD51, KAP123, SWI4, LSM4, YCK3, DSE1, LCP5, COM2, YER134C, EMP65, FTR1, LSM5, SPT15,
PEA2, YER152C, OXA1, MYG1, GCG1, PAB1, ADK2, GRX4, TMT1, ECM32, DMC1, TOG1, YER186C, YER187W, YER189W, YFL067W, YFL066C, YFL065C, YFL064C, COS4, SNO3, DAK2, ZNF1, SEC53, FET5,
YFL040W, TUB2, CAF16, SMC1, MSH4, DEG1, SAD1, DCV1, YFR012W-A, YFR018C, PES4, HIS2, ULI1, ECO1, RRT5, ERJ5, KEG1, CNN1, IRC7, YFR057W, COS12, YGL262W, YGL258W-A, VEL1, ZRT1,
HXK2, HFM1, ZIP2, RAI1, DOC1, CSE1, ADE57, OST5, VRG4, MDM34, SKI8, ARO8, MCM6, EMP24, IME4, MND1, TOS3, YGL176C, SAE2, BUD13, ROK1, SUT1, YGL159W, CDC43, LYS5,
ARO2, YGL138C, RSM23, MET13, PRP43, ARC1, YGK1, SRM1, YGL081W, HNM1, MPS2, RPB9, MNP1, MRH4, PYC1, DUO1, RAD6, GEP7, OLE1, YGL039W, HOP2, TRP5, PGD1, STT3, BIL2,
PUF4, ERG4, PMA1, ERG26, PEX31, NMA2, MCY1, SNU71, MSB2, EAT1, YGR016W, YGR017W, YGR035C, CAX4, ACB1, ORM1, KSS1, BUD9, YGR050C, YGR054W, RSC1, LST7, VHT1, YGR067C, TOM20,
PRP31, DBF2, VAS1, TEL2, NOP7, CLB1, CLB6, DAM1, PPT1, ASN2, YGR127W, FHN1, LSB1, TPO2, RSR1, CYS4, MTR3, NSR1, YIP1, TYS1, HIP1, SKI6, YCH1, ADE3, CIR1,
SER2, MRPL9, AMA1, SMI1, YHB1, KEL2, PEX21, SDA1, MGA1, MTM1, MES1, EFG1, SCW4, PXR1, ZUO1, MAL12, YRF1-3, YHL050C, YHL049C, COS8, ARN2, ECM34, YHL042W, YHL037C, MUP3,
GOS1, ECM29, OCA5, RIM4, SPO11, DUR3, OTU2, YHL008C, TIM10, SPO13, ARG4, DED81, YHR020W, MAS2, THR1, YHI9, YHR033W, NEL1, RRF1, DOG1, FSH1, RPP1, PAN5, SSZ1, SSF1,
DYS1, TRM5, PCL5, PTC7, SAE3, GAR1, HXT4, AHT1, TRA1, GEP4, CDC12, CTM1, ERP5, COX23, EPT1, ANS1, YHS7, FUR1, ARP1, ARO9, DSE2, RPC10, DCD1, SKG6, SPO12,
SPO16, LIN1, REC104, MPC2, NMD3, SPC97, YHR173C, SSP1, PFS1, KOG1, GPI16, SMN1, IMD2, YHR218W, YIL177C, VTH1, YIL165C, NIT1, YIL163C, SUC2, BNR1, AIM20, PAN6, NDC80, TPM2,
CSM2, ASG1, RRT14, SIM1, QDR2, RHO3, HIS5, POR2, YIL102C, PRK1, LYS12, YIL089W, THS1, SER33, SPO22, HOP1, AGE2, APQ12, TED1, ULP2, IRR1, HIS6, TIR3, SGN1, IST3,
PRI1, DSN1, SQT1, FLO11, YVH1, DAL1, DCG1, LYS1, NRE1, YIR042C, YJL225C, YJL218W, HXT8, NUC1, ACO2, ELO1, CDC6, SWE1, MNN11, SWI3, KRE9, RFA3, TOH1, ASG7, PIR5,
CIS3, FAR1, INO1, RPA34, TIF2, MRS3, ALB1, RPE1, YJL118W, GZF3, UTP10, PRM10, IME2, GSM1, MEF2, PHS1, MRPL49, MPS3, CCT3, NOP9, OST1, AVT1, POL31, SUI2, RBH2,
HUL4, POL32, CYC1, BFA1, KCH1, CDC8, CBF1, RPA12, HAM1, LIA1, MIR1, IME1, ADO1, PXP2, ILM1, ATP2, STR2, PMT4, DAL5, YJR154W, HXT16, COS5, COS9, SRY1, TRP3,
SPE1, MCD4, SRP102, RPC25, RMA1, PMU1, YPK1, OAC1, PRR1, RAD27, SLD2, AAT1, GFA1, HSL1, BUD2, MIF2, TEF4, DHR2, LHS1, YKL070W, SFK1, CSE4, ELM1, PRI2, PHD1,
SPC42, AIM26, YKL033W-A, IXR1, MAE1, RAM2, ATP7, PUT3, CCE1, MRT4, VPS1, YKR005C, MRPL13, PRY2, YKR015C, NTR2, GCN3, CAF4, SPC34, YKR041W, UTH1, YKR045C, MRS4, RHO4, TIF1,
MSA2, MTD1, DAD2, HBS1, OMA1, PXL1, SRP40, YLL067C, YLL066C, AYT1, HSU1, YCT1, YLL054C, YLL053C, AQY2, FRE6, RNP1, RRT7, COX19, YEH1, SOF1, ORC3, RTT109, PAM18, RLP24,
GAT3, MEU1, YEH2, SDO1, IZH3, UBR2, SED5, YLR036C, STU2, MLO50, FCF2, SHM2, REX2, FRS1, BMT6, MEF1, GAL2, EMP70, RAX2, GAA1, ALT1, SUL2, GIS3, IOC2, KIN2,
CDC45, REA1, CCW12, YLR112W, HOG1, CFT2, CLF1, YLR126C, USB1, RRN5, PUT1, SPE4, PCD1, ACS2, RNH203, UPS2, RFX1, SAM1, TOS4, SKG3, MDL1, MMR1, HCR1, NOP56, HMX1,
PNP1, TUB4, RSA3, BUR2, CDC42, EST1, TOP3, YLR236C, YEF3, RED1, PIG1, MCM5, DBP9, RSO55, MEC3, GSP1, YLR296W, MET17, CDA2, CDC25, SPH1, CDC3, NKP2, TAD3, EST2,
NMA1, REC102, JIP3, MID2, SPO77, FKS1, ADE13, ELO3, VID22, CTF3, SMC6, ATP10, CST9, SEI1, BER1, IMD3, DIF1, CAR2, MRPL4, GMC2, FPR4, HMG2, NBP1, YLR462W, YLR464W,
YRF1-5, YML133C, COS3, ERG13, TUB3, ATR1, BUL2, URA5, CAC2, CUE4, ARG81, TAF13, VPS9, TUB1, BET5, PIF1, OGG1, SML1, IMD4, YML053C, SUR7, RRN11, CGI121, RAD52, APT1,
UNG1, YML018C, UBX2, GIS4, CDC5, AIM34, ANY1, HXT2, CLU1, SEC59, BUD22, SPO20, UBC7, RSF1, HOF1, ARP9, ARG80, CSM3, FET3, ARG7, KAR5, SOV1, UBX4, MOT3, PDS5,
CTF18, YMR082C, UTP15, CTF13, SNO1, MUB1, SRT1, ILV2, SPC24, ADE17, YMR122C, PKR1, SAS2, DPI35, JLP2, REC114, FDO1, NDE1, TIF34, LDO45, LDO16, SWP1, MRPS8, MME1, MLH1,
MMT1, SPT21, GCV2, ICY1, CIK1, CLN1, HFA1, ERG12, SCJ1, GAS3, GUA1, RNH1, RNA1, TAF9, YHM2, FAA4, YMR254C, YMR265C, RSN1, RRN9, FCP1, GPI12, RIT1, NGL2, HAS1,
GOT1, LCB1, DYN3, ADE4, SCW10, FKS3, GAS1, NIP1, ADH6, YRF1-6, COS1, SNO2, EGT2, VNX1, ABH1, ATP11, DAL82, RFA2, SKP2, STB1, YPT11, TOS6, CLA4, RFC3, PCL1,
WSC2, CAF120, BOR1, BSC4, YIF1, POL2, ATX1, RPA49, CRS1, BNI4, PDR16, CNM67, SSU72, ADE12, PPN2, RAP1, MRX7, MER1, SSB2, WHI3, SLZ1, KAR1, SWT21, NPR1, IPI3,
NOP13, SKO1, CUZ1, YCK2, GIM3, INN1, AAH1, KRE33, NAF1, DBP2, YNL108C, INP52, POL1, AVT4, YNL095C, TCB2, PMS1, EOS1, IMP4, MSK1, RNH201, SUN4, AQR1, NOP2, YNL058C,
YIP3, YNL033W, HHT2, HHF2, KTR5, CRZ1, EFM6, HDA1, YNL019C, SPO1, YNL011C, PET8, DOM34, NRM1, URK1, PHO91, YNR014W, SMM1, PPG1, COQ2, MVD1, AGA1, YNR048W, LYS9, BRE5,
POP2, BIO5, BIO3, YNR061C, DSE4, HXT17, ENB1, HXT11, HPF1, ZPS1, SPT20, ARG8, CDC33, BSC6, PFK27, GAS4, YOL131W, YGK3, TRM13, MCH4, YOL118C, PTH4, SKM1, WSC3, NDJ1,
ITR2, IZH4, WRS1, RFC4, TRM10, MSH2, REX4, BRX1, MDM20, HST1, RTG1, MET22, ARG1, GPM3, LDS2, YOL036W, SMC5, MSE1, SIL1, GAS5, YOL029C, YAP7, TOS7, ESC8, HTZ1,
CSI2, RPB11, PFA4, YSP3, YOR008C-A, TIR4, TIR2, AUS1, HST3, BUB3, EXO1, CKB2, RSB1, ETT1, CKA2, CYT1, ALG8, SGO1, CDC21, RTS2, BUD21, ATX2, OST3, YVC1, ARF3,
CRC1, OST2, LEU9, TRS33, ORT1, THI80, MRPL23, YRM1, MED4, MPC54, GAC1, SYC1, SLK19, BFR1, MRM1, HIS3, DED1, NOC2, MCT1, ODC2, ISU2, ABP140, PUS7, SRL1, SEC63,
FSF1, HUA2, RDL2, MPD1, TIM18, RAX1, CPA1, BIL1, RRG7, MCH5, NOP58, DGK1, SPS4, SFG1, PRO2, MRS2, ALA1, TEA1, YOR338W, RPA190, YOR342C, YOR343C, PUT4, MNE1, MEK1,
MSC6, PRT1, RAD17, GDH1, FRE3, FIT2, FIT3, FRE5, YOR385W, FDH1, YRF1-7, SAM3, SAM4, KAR9, ACM1, DIP5, KEL3, CLN2, BBP1, YAH1, ATG41, HUT1, SRP68, CIN2, SUI3,
RVB2, ALG5, NEW1, MMT2, CBP3, PUS1, NIP7, IPL1, RKM1, YIG1, CSM4, ETL1, DDC1, GUP2, MF(ALPHA)1, RTT10, COX10, MLH3, SVS1, BEM4, CDC60, AIM44, PRM4, KIP2, PPT2,
NOP53, POC4, ODC1, TAF14, HHO1, SPC29, MEI5, PEX25, CAR1, FMP30, NOG1, MOT1, BTS1, YPL068C, RGL1, PDR12, MNN9, YFS1, SRL4, SVL3, ERG10, SMA1, SKS1, RMI1, VTC3,
SWI1, HST2, CIP1, RRP12, RET3, CIT3, AIM45, REC8, SUT2, RPA135, CMR3, YPR014C, DSS4, RLF2, MCM4, ATP20, YPR027C, APL4, HTS1, GLN1, TIF5, YMC1, ARO7, ROX1, SPE3,
YPR071W, LTP1, TKL1, RPC40, DBF20, ALE2, RRG8, CLB2, CLB5, YLH47, SCD6, MEP3, LOA1, KAR3, NOC4, ASN1, SUE1, TPO3, TDA6, TIF3, MMS1, MRP2, MET16, CSA1, DPB2,
BET2, DPM1, YPR202W, YPR203W, HED1, SNR84, CLN3, YAL037W, MTW1, POP5, GIP4, LTE1, PMT2, LDS1, CYS3, ERP2, ERP1, SWD1, RFA1, SEN34, ADE1, KIN3, CDC15, YBL111C, RTG3,
SFT2, BNA4, SCS22, AVT5, BOI1, CDC27, ALG3, YBL081W, ILS1, AST1, KIP1, IAI11, PTC3, YBL055C, PSY4, URA7, POL12, STU1, HEK2, SHE1, PET9, NCL1, MCM2, RFT1, FMT1,
SCT1, LAA2, ALK2, HTA2, HTB2, DSF2, HHF1, HHT1, GAL10, YPK3, RPL4A, HMT1, FAT1, FMP23, MUM2, TRM7, YBR062C, ALG14, ECM33, RPG1, MIS1, RFC5, POL30, SRS2, GWT1,
SIP4, ARG3, TAX4, SCP160, PRY1, PRY3, NET1, SMC3, JEM1, PSF2, ARG2, UTP18, BIT61, YJL043W, YBR196C-A, TYC1, MHF2, YDR170W-A, LYS20, YDR524C-B, YEL076C, YEL076C-A, TLC1, YGR035W-A, RDN58-2,
YHR175W-A, LSO1, YKL068W-A, LYS21, YLR154C-H, YMR001C-A, AMK1, YOL164W-A, MIP6, YOR376W-A, YRF1-8, YPL152W-A, SPO24, YBR012W-A, YBR196C-B, YJL077W-B, AAP1, SNR30, SNR34, SNR35, SNR37, SNR55, SNR57, SNR61, SNR76,
YHR214C-C, YNCG0030C, YNCP0018C, SRG1, YDR524W-C, RUF21, WIP1, RDN5-1, RDT1, YDL007C-A, YEL009C-A, YER145C-A, DPC13, DPM2, MIN9, RDN5-2, YKL104W-A, YMR008C-A

RNA-seq analysis - TF Over-expression vs WT (indirect evidence; PMID 36930734). Strain S288c. Condition: 0 hours: RNA-seq was performed under sporulation (meiotic induction) conditions. Overnight YPD cultures were diluted to OD600 of 0.1 in YPA (1% yeast extract, 2% peptone, 1% potassium acetate) and grown 16-18 h at 30°C. Cells were then resuspended at OD600 of 0.5 in 1% potassium acetate (Spo medium) supplemented with uracil, histidine, and leucine, and incubated at 26°C. RNA-seq samples were collected at 0 hours post-transfer to Spo medium. Genes negatively regulated (1521):
PHO3, PBY1, SND3, TEF2, GRS1, MAK5, SUP45, RPB5, CNS1, CDC28, TOS1, ARL1, SMY2, SWD3, DTR1, RPS6B, GDT1, NTC20, RPS9B, RPL21A, RIM2, PGI1, MCM7, KTR3, DUR12,
YBR220C, SWC5, PBP2, ALG7, ISW1, RRT2, ENP1, ARO4, DUT1, TRS20, TAE1, SHM1, REI1, SLM6, EFM2, RIF1, DUG2, APM3, CHA1, VAC17, MRC1, KRR1, MIC10, KAR4, SPB1,
GFD2, HBN1, KCC4, YCL021W-A, DCC1, CDC10, PGK1, CWH43, PMP1, RIM1, RPS14A, ELO2, MATALPHA1, RRT12, BUD23, ACL1, PWP2, YIH1, TAH1, BUD31, RSA4, YCR087C-A, YCR090C, MSH3, PHO13,
SSB1, SHS1, CDC13, DTD1, NOP6, SHR3, NHP2, TRM8, GGC1, ARF1, RPL35A, VMA1, RPL41A, INH1, SFA1, NRP1, FAP7, CDC9, CMR1, SAS10, RPC53, NOP14, YDL144C, CCT4, ARF2,
RPL35B, RPL41B, RPP1B, EXP1, NUP84, TRM3, NSE4, QRI1, POL3, DUN1, GET3, PMT1, PMT5, YDL085C-A, SUB2, RPS16B, RPL13A, RPP1A, MDH3, RPL31A, COX9, SYO1, RPS29B, TSR1, PSA1,
LHP1, KNH1, PRP11, NAT1, PUS9, DBP10, ERP3, NOP1, MCD1, RMD1, YRB1, RPL4B, DAS2, FAL1, SES1, RPS11A, PST2, MRH1, KRS1, RPC11, HEM12, TPI1, DET1, PST1, MAK21,
RPS13, RRG1, IPT1, PPH3, RRP8, SSS1, RRP1, VTC5, RLI1, DNF2, MSH6, GRX3, ARX1, VBA4, TRM1, ARO1, MKC7, CPR1, HOM2, ACL4, CWC15, TRM82, SCC2, PLP1, ATC1,
RVB1, RKM2, YDR209C, GCD6, TCP1, UPC2, AHA1, GTB1, ADK1, LYS4, RKM4, CIA1, RNH202, PHM6, SUR2, ATP5, BFR2, PRO1, SSF2, ASP1, TIM11, UTP4, YCG1, YDR341C, HXT6,
YPQ2, SPC110, EAF1, BCP1, ESF1, KEI1, DXO1, ARH1, ATP17, ARO10, RPP2B, EFT2, SXM1, NCB2, UTP5, URH1, RRP17, SYF1, RPL12B, ARO80, BNA7, TIF35, DOT1, YDR444W, RPS17B,
ADA2, UTP6, RPS18A, YHP1, GUK1, RMT2, RPL27B, RIB3, PAC11, PUF6, RPL37B, GIN4, SMT3, GRH1, EUG1, FPR2, RBA50, HSP31, FIT1, STL1, YRF1-1, YEL077C, AVT2, CIN8, POL5,
RPL12A, MAK10, VMA8, TCA17, FRD1, GLY1, GDA1, UTR4, MCM3, BUD16, VMA3, SNU13, YEL023C, GEA2, NPP2, GCN4, WBP1, IRC22, NOP16, PMI40, FMP52, NUG1, TMA20, NTF2, TIR1,
HEM14, BIM1, PRO3, GCD11, YPT31, ARB1, KRE29, MXR1, SAH1, TPA1, FCY2, RPL34A, HMF1, GPP2, ICL1, RNR1, VTC1, ALD5, RPS24A, UTP7, ILV1, SBH1, TRP2, MET6, RAD51,
RPS8B, KAP123, SWI4, RPL23B, SHO1, NSA2, LCP5, RPS26B, YER137C, SCC4, YER152C, COG3, YER158C, PAB1, CCA1, RAD3, YER188W, YFL068W, SNZ3, SEC53, ACT1, TUB2, RPL22B, AGX1, BUD27,
FRS2, GNA1, HSP12, SMC1, SPB4, LOC1, YFR006W, GCN20, IOC3, YFR018C, HIS2, ECO1, CDC14, SMC2, RPL2A, RPL29, YFR035C, IRC5, BNA6, HXK2, RAI1, GUS1, MTO1, OST5, VRG4,
EDC1, NIF3, BOL2, KEX1, ARO8, MCM6, EMP24, GCN1, RPS26A, ROK1, RAD54, ARO2, RPL9A, SEC27, RPL1B, RPS2, PRP43, COQ8, NSA1, ARC1, RPL28, YGK1, SEH1, LSG1, SRM1,
NUP145, DBP3, RPL7A, MPS2, NPY1, ALG2, DUO1, DST1, HEM2, RPL24A, RPL30, CGR1, CWH41, TRP5, STT3, KAP122, ERG4, LEU1, PMA1, ERG26, MSB2, VMA7, RPS25A, IMO32, RPL26B,
YGR039W, KSS1, TFC4, ERG25, PAC10, YGR079W, SLX9, GCD2, RPL11B, UTP22, DRN1, VAS1, RRP46, TPC1, ESP1, TEL2, NOP7, VMA21, RPS23A, COG2, PPT1, UTP8, SYF2, CBF2, ENP2,
RPL24B, RSR1, CYS4, CHO2, MTR3, NSR1, TIF4631, YIP1, RBG2, ERG1, ATF2, RNR4, TYS1, HGH1, BUB1, HIP1, TDH3, SKI6, FYV8, YPP1, ELP2, YGR210C, ZPR1, RPS0A, GPI1,
CCH1, SMI1, YHB1, PEX21, PFK1, LSC2, SDA1, BRF1, NOP19, PUP2, ENO1, MES1, EFG1, CWC22, PXR1, BGL2, UPA1, ERV29, ZUO1, ARN2, ARN1, EFM1, RPL8A, RPS20, OTU2,
PRS3, STE20, YHL005C, LAG1, RPL14B, TCD1, GPA1, ERG11, RPL27A, ARD1, DED81, YHR020W, RPS27B, MYO1, THR1, VMA16, YHI9, RRM3, ERC1, YHR033W, MSC7, BCD1, NCP1, DOG1, INM1,
FSH1, CIC1, CUP1-1, CUP1-2, CPR2, VMA22, RPP1, SSZ1, RRP3, SSF1, HTD2, DYS1, RRP4, TRM5, ERG7, NOP10, NMD2, SAE3, LRP1, STE12, IPI1, RPF1, GAR1, ERP5, UBA4,
SET1, CIA2, YHS7, FUR1, ARP1, RPL42B, CHS7, DCD1, IMP3, SKG6, SPO16, SOL3, NMD3, SPC97, ENO2, STB5, OYE2, IKI1, EGD2, UTP9, RIX1, RPS4B, MNL1, SET5, BAT1,
YHR210C, IMD2, YHR219W, VTH1, BNR1, RPL40A, RPL16A, FKH1, RRT14, QDR2, RHO3, PRM5, HPM1, SHQ1, BMT5, LYS12, YIL092W, UTP25, THS1, SEC28, RPS24B, FIS1, EFM4, RPL34B, MMF1,
